Relations of Homo sapiens GLYR1 in Comparative Toxicogenomics Database, through Pathway Commons

GLYR1 is affected by 1-chloro-2,4-dinitrobenzene; 2,2',4,4'-Tetrabromodiphenyl ether [PMID 31675489]; 2,4,6-tribromophenol [PMID 31675489]; 2,4-dibromophenyl 2,4,6-tribromophenyl ether [PMID 31675489]; FR900359 [PMID 37730182]; Lactic Acid [PMID 30851411]; aristolochic acid A [PMID 33212167]; atrazine [PMID 22378314]; benzo[a]pyrene [PMID 22316170]; bisphenol A [PMID 31675489]; caffeine [PMID 35688186]; coumarin [PMID 35688186]; decabromodiphenyl ether [PMID 31675489]; diazinon [PMID 22964155]; ivermectin [PMID 32959892]; levonorgestrel [PMID 19074003]; paracetamol [PMID 22230336]; potassium dichromate [PMID 23718831]; tert-butyl hydroperoxide [PMID 15336504]; testosterone undecanoate [PMID 19074003]; trichostatin A [PMID 24935251]; valproic acid [PMID 23179753, 28001369, 29154799]; vorinostat [PMID 27188386].